# seltorexant
Type: synthetic organic

Targets:
OX1 receptor [HCRTR1] (antagonist; pKB 6.3; human; PMID 26177655)
OX1 receptor [Hcrtr1] (antagonist; pKB 6.0; rat; PMID 26177655)
OX1 receptor [Hcrtr1] (antagonist; pKi 6.2; rat; PMID 26177655)
OX1 receptor [HCRTR1] (antagonist; pKi 6.1; human; PMID 26177655)
OX2 receptor [Hcrtr2] (antagonist; pKB 8.0; rat; PMID 26177655)
OX2 receptor [HCRTR2] (antagonist; pKB 8.8; human; PMID 26177655)
OX2 receptor [Hcrtr2] (antagonist, selective; pKi 8.1; rat; PMID 26177655)
OX2 receptor [HCRTR2] (antagonist, selective; pKi 8.0; human; 70–320-fold selective pro-OX2; PMID 26177655)